2-(Long-chain-fatty acyl)-trehalose
KEGG compound C22061

Reactions
* Long-chain acyl-CoA + alpha,alpha-Trehalose <=> 2-(Long-chain-fatty acyl)-trehalose + CoA (R12287, EC 2.3.1.279)
* Mycolipenoyl-CoA + 2-(Long-chain-fatty acyl)-trehalose <=> 2-(Long-chain-fatty acyl)-3-mycolipenoyl-trehalose + CoA (R12288, EC 2.3.1.278)
